Regulation of RhoA activity

Organism: Homo sapiens
Source: NCI-Nature Pathway Interaction Database rhoa_reg_pathway

Steps (the source gives no order):

Step 1.
Equation: RhoA/GTP {active} [plasma membrane] => RhoA/GDP {inactive} + Phosphate
Catalyst: SRGAP1 {active}
Where:
  RhoA/GTP {active} = complex of GTP, RHOA
  RhoA/GDP {inactive} = complex of GDP, RHOA
PMID: 11672528

Step 2.
Equation: RhoA/GTP {active} [plasma membrane] => RhoA/GDP {inactive} + Phosphate
Catalyst: ARHGAP6 {active}
PMID: 10699171

Step 3.
Equation: RhoA/GDP {inactive} + GTP => GDP + RhoA/GTP {active} [plasma membrane]
Catalyst: GrinchGEF (ARHGEF10L) {active}
PMID: 16112081

Step 4.
Equation: RhoA/GDP {inactive} + GTP => GDP + RhoA/GTP {active} [plasma membrane]
Catalyst: ARHGEF18 {active}
PMID: 14512443

Step 5.
Equation: RhoA/GDP {inactive} + GTP => GDP + RhoA/GTP {active} [plasma membrane]
Catalyst: ABR {active}
PMID: 7479768

Step 6. Complex assembly
Equation: RHO GDI beta (ARHGDIB) + RhoA/GDP {inactive} => RhoA/GDP/Rho GDI beta {inactive}
Where:
  RhoA/GDP/Rho GDI beta {inactive} = complex of RHO GDI beta (ARHGDIB), GDP, RHOA
PMID: 8356058

Step 7.
Equation: RhoA/GDP {inactive} + GTP => GDP + RhoA/GTP {active} [plasma membrane]
Catalyst: ARHGEF2 {active}
PMID: 19261619, 17488622

Step 8.
Equation: RhoA/GDP {inactive} + GTP => GDP + RhoA/GTP {active} [plasma membrane]
Catalyst: VAV2 {active}
PMID: 19755152, 10744696

Step 9.
Equation: RhoA/GTP {active} [plasma membrane] => RhoA/GDP {inactive} + Phosphate
Catalyst: ARAP1 {active}
PMID: 11804590

Step 10. Complex assembly
Inputs: RhoA/GTP {active}
Takes place in: plasma membrane

Step 11.
Equation: RhoA/GDP {inactive} + GTP => GDP + RhoA/GTP {active} [plasma membrane]
Catalyst: Ephexin (NGEF) {active, O4'-phospho-L-tyrosine, O4'-phospho-L-tyrosine at 87}
PMID: 11336673, 17702745

Step 12.
Equation: RhoA/GDP {inactive} + GTP => GDP + RhoA/GTP {active} [plasma membrane]
Catalyst: ARHGEF3 {active}
PMID: 12221096

Step 13.
Equation: RhoA/GDP {inactive} + GTP => RhoA/GTP {active} [cell leading edge] + GDP
Catalyst: ARHGEF2 {active}
PMID: 19625450

Step 14.
Equation: RhoA/GDP {inactive} + GTP => GDP + RhoA/GTP {active} [plasma membrane]
Catalyst: ARHGEF2 {active, O-phospho-L-threonine at 679}
PMID: 18211802

Step 15.
Equation: RhoA/GTP {active} [plasma membrane] => RhoA/GDP {inactive} + Phosphate
Catalyst: Myosin IXB (MYO9B) {active}
PMID: 9490638

Step 16.
Equation: RhoA/GTP {active} [plasma membrane] => RhoA/GDP {inactive} + Phosphate
Catalyst: ARAP3 {active}
PMID: 15296756

Step 17.
Equation: RhoA/GDP {inactive} + GTP => GDP + RhoA/GTP {active} [plasma membrane]
Catalyst: ARHGEF17 {active}
PMID: 12071859

Step 18.
Equation: RhoA/GDP {inactive} + GTP => GDP + RhoA/GTP {active} [plasma membrane]
Catalyst: AKAP13 {active}
Inhibitors (-): p27Kip1 (CDKN1B) {O-phospho-L-threonine at 257}
PMID: 8910315, 15078817, 15691829

Step 19.
Equation: RhoA/GDP {inactive} + GTP => GDP + RhoA/GTP {active} [plasma membrane]
Catalyst: ARHGEF18 {active}
PMID: 11085924, 14512443

Step 20.
Equation: RhoA/GDP {inactive} + GTP => GDP + RhoA/GTP {active} [plasma membrane]
Catalyst: TRIO {active}
PMID: 9464532, 8643598

Step 21.
Equation: RhoA/GDP {inactive} + GTP => GDP + RhoA/GTP {active} [plasma membrane]
Catalyst: OBSCN {active}
PMID: 19605563

Step 22.
Equation: RhoA/GDP {inactive} + GTP => GDP + RhoA/GTP {active} [plasma membrane]
Catalyst: DBL (MCF2) {active}
PMID: 8276860, 8297393

Step 23.
Equation: RhoA/GDP {inactive} + GTP => GDP + RhoA/GTP {active} [plasma membrane]
Catalyst: smgGDS (RAP1GDS1) {active}
PMID: 8352776, 1907371

Step 24.
Equation: RhoA/GTP {active} [plasma membrane] => RhoA/GDP {inactive} + Phosphate
Catalyst: oligophrenin (OPHN1) {active}
PMID: 9582072

Step 25.
Equation: RhoA/GDP {inactive} + GTP => GDP + RhoA/GTP {active} [plasma membrane]
Catalyst: DEF6 {active}
PMID: 15023524

Step 26.
Equation: RhoA/GDP {inactive} + GTP => GDP + RhoA/GTP {active} [plasma membrane]
Catalyst: PDZRhoGEF (ARHGEF11) {active}
PMID: 15039571, 16954208, 10026210, 20018869

Step 27.
Equation: RhoA/GTP {active} [plasma membrane] => RhoA/GDP {inactive} + Phosphate
Catalyst: ARHGAP8 {active}
PMID: 12944407

Step 28.
Equation: RhoA/GDP {inactive} + GTP => GDP + RhoA/GTP {active} [plasma membrane]
Catalyst: CDEP (FARP1) {active}
PMID: 9425278

Step 29.
Equation: RhoA/GTP {active} [plasma membrane] => RhoA/GDP {inactive} + Phosphate
Catalyst: DLC1 {active}
PMID: 19066281

Step 30.
Equation: RhoA/GDP {inactive} + GTP => GDP + RhoA/GTP {active} [plasma membrane]
Catalyst: ECT2 {active}
PMID: 10579713, 10837491

Step 31.
Equation: RhoA/GDP {inactive} + GTP => GDP + RhoA/GTP {active} [plasma membrane]
Catalyst: myoGEF (PLEKHG6) {active}
PMID: 16721066

Step 32.
Equation: RhoA/GDP {inactive} + GTP => GDP + RhoA/GTP {active} [plasma membrane]
Catalyst: Vav3 {active}
PMID: 10523675

Step 33.
Equation: RhoA/GDP {inactive} + GTP => GDP + RhoA/GTP {active} [plasma membrane]
Catalyst: p190RHOGEF (ARHGEF28) {active}
PMID: 11058585

Step 34.
Equation: RhoA/GDP {inactive} + GTP => GDP + RhoA/GTP {active} [plasma membrane]
Catalyst: ARHGEF5 {active}
PMID: 15601624, 19713215

Step 35.
Equation: RhoA/GTP {active} [plasma membrane] => RhoA/GDP {inactive} + Phosphate
Catalyst: ARHGAP4 {active}
PMID: 17804252, 12414125

Step 36.
Equation: RhoA/GDP {inactive} + GTP => GDP + RhoA/GTP {active} [plasma membrane]
Catalyst: VAV1 {active}
PMID: 9032261

Step 37. Complex assembly
Equation: RHO GDI gamma (ARHGDIG) + RhoA/GDP {inactive} => RhoA/GDP/Rho GDI gamma {inactive}
Where:
  RhoA/GDP/Rho GDI gamma {inactive} = complex of RHO GDI gamma (ARHGDIG), GDP, RHOA
PMID: 8356058

Step 38.
Equation: RhoA/GDP {inactive} + GTP => GDP + RhoA/GTP {active} [plasma membrane]
Catalyst: ARHGEF12 {active}
PMID: 12183458, 17971419, 11094164, 12196628

Step 39. Complex assembly
Equation: RhoA/GTP {active} [plasma membrane] + RHOGDI (ARHGDIA) => RhoA/GTP/RHOGDI {inactive} [cytoplasm]
Where:
  RhoA/GTP/RHOGDI {inactive} = complex of GTP, RHOGDI (ARHGDIA), RHOA
PMID: 8491184

Step 40.
Equation: RhoA/GTP {active} [plasma membrane] => RhoA/GDP {inactive} + Phosphate
Catalyst: RICS (ARHGAP32) {active}
PMID: 12454018

Step 41.
Equation: RhoA/GDP {inactive} + GTP => GDP + RhoA/GTP {active} [plasma membrane]
Catalyst: ARHGEF10 {active}
PMID: 19635168, 16896804

Step 42.
Equation: RhoA/GTP {active} [plasma membrane] => RhoA/GDP {inactive} + Phosphate
Catalyst: ARHGAP9 {active}
PMID: 11396949

Step 43.
Equation: RhoA/GDP {inactive} + GTP => GDP + RhoA/GTP {active} [plasma membrane]
Catalyst: DBS (MCF2L) {active}
PMID: 12215546

Step 44.
Equation: RhoA/GTP {active} [plasma membrane] => RhoA/GDP {inactive} + Phosphate
Catalyst: p190-B (ARHGAP5) {active}
PMID: 18948007, 8537347

Step 45.
Equation: RhoA/GDP {inactive} + GTP => GDP + RhoA/GTP {active} [plasma membrane]
Catalyst: GEFT (ARHGEF25) {active}
PMID: 18851832, 15632174, 18096806, 15069594

Step 46.
Equation: RhoA/GDP {inactive} + GTP => GDP + RhoA/GTP {active} [plasma membrane]
Catalyst: NET1 {active}
PMID: 9670022

Step 47.
Equation: RhoA/GDP {inactive} + GTP => GDP + RhoA/GTP {active} [plasma membrane]
Catalyst: BCR {active}
PMID: 7479768

Step 48.
Equation: RhoA/GTP {active} [plasma membrane] => RhoA/GDP {inactive} + Phosphate
Catalyst: p190RhoGAP (ARHGAP35) {active}
PMID: 19103606, 11553710

Step 49.
Equation: RhoA/GDP {inactive} + GTP => GDP + RhoA/GTP {active} [plasma membrane]
Catalyst: VsmRhoGEF (ARHGEF15) {active}
PMID: 12775584

Step 50. Complex assembly
Equation: RhoA/GDP {inactive} + RHOGDI (ARHGDIA) => RhoA/GDP/RHOGDI {inactive} [cytoplasm]
Where:
  RhoA/GDP/RHOGDI {inactive} = complex of RHOGDI (ARHGDIA), GDP, RHOA
PMID: 8491184

Step 51.
Equation: RhoA/GDP {inactive} + GTP => GDP + RhoA/GTP {active} [plasma membrane]
Catalyst: p115RhoGEF (ARHGEF1) {active}
Inhibitors (-): p27Kip1 (CDKN1B) {O-phospho-L-threonine at 257}
PMID: 15078817, 17971419, 9641916

Genes (48): ABR, AKAP13, ARAP1, ARAP3, ARHGAP32, ARHGAP35, ARHGAP4, ARHGAP5, ARHGAP6, ARHGAP8, ARHGAP9, ARHGDIA, ARHGDIB, ARHGDIG, ARHGEF1, ARHGEF10, ARHGEF10L, ARHGEF11, ARHGEF12, ARHGEF15, ARHGEF17, ARHGEF18, ARHGEF2, ARHGEF25, ARHGEF28, ARHGEF3, ARHGEF5, BCR, CDKN1B, DEF6, DLC1, ECT2, FARP1, MCF2, MCF2L, MYO9B, NET1, NGEF, OBSCN, OPHN1, PLEKHG6, RAP1GDS1, RHOA, SRGAP1, TRIO, VAV1, VAV2, VAV3